mapk7 (ZFIN:ZDB-GENE-050320-10)
GO-CAM causal activity model. Organism: Danio rerio.

Annotated activities:
- mapk7 acts causally upstream of or within ossification [PMID 30032135]